Niclosamide
Biomphalaria glabrata, Comparative Toxicogenomics Database, MeSH D009534

Niclosamide results in increased expression of mRNA:
- ADA, ARF1, CBX4, COPB1, CYP3A24, DNAJB1, DNAJB4, FAM72A, FBN1, FRRS1, GADD45G, GBP3, GDA, HAL, IAP, LPIN2, LYG, MPEG1, MSRA, ND5, PCK1, POLD2, PPAT, PSAT1, SDCBP, SLC5A6, SQSTM1, SRRD, TBH, TDH, UNC93A (PMID 26452273)

Niclosamide results in decreased expression of mRNA:
- ANKAR, BBIP1, BIRC2, BPI, CRYZ, CYP2F2, FLNA, FRRS1, LIPF, MC6ZB, NCEH1, NQO1, NTM, SPHM (PMID 26452273)
